Pathway figure: HDL in Immune-Inflammatory Responses: Implications beyond Cardiovascular Diseases
Paper: HDL in Immune-Inflammatory Responses: Implications beyond Cardiovascular Diseases. Fabrizia Bonacina, et al. Cells. 2021 May;10(5):1061. PMC8146776, F1

Caption: Role of cholesterol efflux in innate immune cell activation. (A) TLR4, which is expressed in innate immune cells including monocytes, macrophages and dendritic cells, is activated by lipopolysaccharide (LPS). These cells express also high amounts of CD14, which facilitates the activation of TLR4 by LPS. LPS induces a transient TLR4 trafficking to lipid rafts; following dimerization, a process required for the initiation of signaling during innate immune response, TLR4 triggers the MyD88-dependent signaling pathway, leading to the production of pro-inflammatory cytokines and cell activation. ApoA-I and HDL, as well as apoE, may dampen inflammation by selectively reducing the free cholesterol content in lipid rafts and the consequent chance of an MyD88-dependent TLR trafficking to lipid rafts in cells exposed to LPS. PL: phospholipids. (B) In resting T-cells, TCR is localized in non-raft domains of plasma membrane in monomeric form. Cholesterol is imported into the cell LDL; when TCRs become antigen stimulated, they associate with lipid rafts, thus resulting in the activation of downstream signaling pathways and consequent T cell proliferation. ApoA-I and HDL, by removing cholesterol from cell membrane, may modulate the abundance of lipid rafts and their content of cholesterol, thus controlling T cell immune response.
